Reactions and enzymes of one metabolic pathway
1. ATP + thiamine = ADP + thiamine phosphate
   enzyme: thiamine kinase (EC 2.7.1.89) [Escherichia coli K-12 thiK]
   note: natural substrates
   ids: KEGG R02134; MetaCyc THIKIN-RXN; BRENDA BR47814
2. ATP + thiamine phosphate = ADP + thiamine diphosphate
   enzyme: thymidine kinase (EC 2.7.1.21) [Homo sapiens TK1, TK2; Mus musculus Tk1, Tk2; Escherichia coli K-12 tdk; Arabidopsis thaliana TK1A, TK1B; Bacillus subtilis subsp. subtilis str. 168 tdk]; T2-induced deoxynucleotide kinase (EC 2.7.4.12); (deoxy)nucleoside-phosphate kinase (EC 2.7.4.13); thiamine-phosphate kinase (EC 2.7.4.16) [Escherichia coli K-12 thiL; Bacillus subtilis subsp. subtilis str. 168 thiL]; adenylate kinase (EC 2.7.4.3) [Homo sapiens AK1, AK2, AK5, AK6, AK7, AK8; Mus musculus Ak1, Ak2, Ak5, Ak6, Ak7, Ak8; Saccharomyces cerevisiae S288C ADK1, FAP7; Escherichia coli K-12 adk; Arabidopsis thaliana ADK, At5g47840, ADK2, ADK1, At5g35170, At2g39270, AAK6, At3g01820; Bacillus subtilis subsp. subtilis str. 168 adk]; nucleoside-phosphate kinase (EC 2.7.4.4) [Homo sapiens AK1, AK4, AK9; Mus musculus Ak1, Ak4, Ak9]; guanylate kinase (EC 2.7.4.8) [Homo sapiens GUK1; Mus musculus Guk1; Saccharomyces cerevisiae S288C GUK1; Escherichia coli K-12 gmk; Arabidopsis thaliana GK-1, GK-2, GK3; Bacillus subtilis subsp. subtilis str. 168 gmk]; dTMP kinase (EC 2.7.4.9) [Homo sapiens DTYMK; Mus musculus Dtymk; Saccharomyces cerevisiae S288C CDC8; Escherichia coli K-12 tmk; Arabidopsis thaliana ZEU1; Bacillus subtilis subsp. subtilis str. 168 tmk]
   note: natural substrates
   ids: KEGG R00617,R02094; MetaCyc DTMPKI-RXN,THI-P-KIN-RXN; SABIO-RK 1007,14622,91; BRENDA BR47844,BR48076
Gene names in square brackets are Swiss-Prot proteins with that EC number.

Pathway: thiamine diphosphate salvage I (MetaCyc pathway; reactions matched in BKMS-react)